NUP159 (SGD:S000001377)
GO-CAM causal activity model. Organism: Saccharomyces cerevisiae S288C.

Annotated activities:
- NUP159 has adenyl-nucleotide exchange factor activity [direct assay: PMID 21576266]
- NUP159 acts in protein export from nucleus [mutant phenotype: PMID 17347149]
- NUP159 acts in NLS-bearing protein import into nucleus [genetic interaction: PMID 15039779]
- NUP159 acts in RNA export from nucleus [mutant phenotype: PMID 11352936]
- NUP159 acts in nuclear pore localization [mutant phenotype: PMID 9359887]
- NUP159 acts in ribosomal small subunit export from nucleus [mutant phenotype: PMID 11739405]
- NUP159 acts in poly(A)+ mRNA export from nucleus [mutant phenotype: PMID 15574330]
- NUP159 acts in ribosomal large subunit export from nucleus [mutant phenotype: PMID 11739405]
- NUP159 has structural constituent of nuclear pore [physical interaction: PMID 17418788]
Other statements:
- NUP159 (part of nuclear pore central transport channel) [direct assay: PMID 18046406]
- NUP159 (part of nuclear pore cytoplasmic filaments) [direct assay: PMID 14960378]
- NUP159 (part of nuclear pore) [direct assay: PMID 10684247]
- poly(A)+ mRNA export from nucleus